Pathway: CMP-3-deoxy-D-manno-octulosonate biosynthesis
Organism: Histophilus somni (strain 129Pt) (Haemophilus somnus)

Class: Nucleotide-sugar biosynthesis

Sub-pathway: CMP-3-deoxy-D-manno-octulosonate from 3-deoxy-D-manno-octulosonate and CTP
Step 1 of 1: 3-deoxy-manno-octulosonate cytidylyltransferase, gene kdsB (HS_0658), UniProt Q0I2X5, EC 2.7.7.38
  3-deoxy-alpha-D-manno-oct-2-ulosonate + CTP = CMP-3-deoxy-beta-D-manno-octulosonate + diphosphate [RHEA:23448]
  Location: Cytoplasm
  Evidence for the pathway: by sequence model
